PNOC
Organism: Homo sapiens
Protein name: Prepronociceptin

Receptors in cell-cell communication lists:
- OPRL1 (Nociceptin receptor): listed by Baccin 2019 (via LIANA), CellChatDB v2, CellPhoneDB v5, CellTalkDB, Cellinker (via LIANA), ConnectomeDB2025, EMBRACE (via LIANA), Guide to Pharmacology (via LIANA), HPMR (via LIANA), LIANA consensus, LRdb, NeuronChatDB, NicheNet v1, NicheNet v2, OmniPath ligrecextra, Pavlicev 2017, Qiao 2014, Ramilowski 2015, connectomeDB2020, iTALK; OPIOID signalling; non-protein signaling; Signaling by Opioid; ligand-receptor; Neuropeptide; secreted ligand; literature supported; stimulation; PMID 29934561, 34724150, 12967935, 7481766, 8849681, 10369464, 12070757, 22827708, 10692489, 11097863, 23597562, 16189514, 36638794, 9353393, 9413015
- ADRA2A (Alpha-2A adrenergic receptor): listed by CellTalkDB, LIANA consensus, LRdb, NicheNet v1, OmniPath ligrecextra; predicted; PMID 32196115
- GRM7 (Metabotropic glutamate receptor 7): listed by CellTalkDB, LIANA consensus, LRdb, NicheNet v1, OmniPath ligrecextra; predicted; PMID 32196115
- MTNR1A (Melatonin receptor type 1A): listed by CellTalkDB, LIANA consensus, LRdb, NicheNet v1, OmniPath ligrecextra; predicted; PMID 32196115
- ACKR3 (Atypical chemokine receptor 3): listed by NicheNet v1; predicted
- ADORA1 (Adenosine receptor A1): listed by NicheNet v1; predicted
- ADORA3 (Adenosine receptor A3): listed by NicheNet v1; predicted
- ADRA2B (Alpha-2B adrenergic receptor): listed by NicheNet v1; predicted
- ADRA2C (Alpha-2C adrenergic receptor): listed by NicheNet v1; predicted
- AGTR2 (Type-2 angiotensin II receptor): listed by NicheNet v1; predicted
- APLNR (Apelin receptor): listed by NicheNet v1; predicted
- BDKRB1 (B1 bradykinin receptor): listed by NicheNet v1; predicted
- BDKRB2 (B2 bradykinin receptor): listed by NicheNet v1; predicted
- C3AR1 (C3a anaphylatoxin chemotactic receptor): listed by NicheNet v1; predicted
- C5AR1 (C5a anaphylatoxin chemotactic receptor 1): listed by NicheNet v1; predicted
- CASR (Extracellular calcium-sensing receptor): listed by NicheNet v1; predicted
- CCR1 (C-C chemokine receptor type 1): listed by NicheNet v1; predicted
- CCR10 (C-C chemokine receptor type 10): listed by NicheNet v1; predicted
- CCR2 (C-C chemokine receptor type 2): listed by NicheNet v1; predicted
- CCR3 (C-C chemokine receptor type 3): listed by NicheNet v1; predicted
- CCR4 (C-C chemokine receptor type 4): listed by NicheNet v1; predicted
- CCR5 (C-C chemokine receptor type 5): listed by NicheNet v1; predicted
- CCR6 (C-C chemokine receptor type 6): listed by NicheNet v1; predicted
- CCR7 (C-C chemokine receptor type 7): listed by NicheNet v1; predicted
- CCR8 (C-C chemokine receptor type 8): listed by NicheNet v1; predicted
- CCR9 (C-C chemokine receptor type 9): listed by NicheNet v1; predicted
- CHRM2 (Muscarinic acetylcholine receptor M2): listed by NicheNet v1; predicted
- CHRM4 (Muscarinic acetylcholine receptor M4): listed by NicheNet v1; predicted
- CNR1 (Cannabinoid receptor 1): listed by NicheNet v1; predicted
- CNR2 (Cannabinoid receptor 2): listed by NicheNet v1; predicted
- CXCR1 (C-X-C chemokine receptor type 1): listed by NicheNet v1; predicted
- CXCR2 (C-X-C chemokine receptor type 2): listed by NicheNet v1; predicted
- CXCR3 (C-X-C chemokine receptor type 3): listed by NicheNet v1; predicted
- CXCR4 (C-X-C chemokine receptor type 4): listed by NicheNet v1; predicted
- CXCR5 (C-X-C chemokine receptor type 5): listed by NicheNet v1; predicted
- CXCR6 (C-X-C chemokine receptor type 6): listed by NicheNet v1; predicted
- DRD2 (Dopamine receptor D2): listed by NicheNet v1; predicted
- DRD3 (Dopamine receptor D3): listed by NicheNet v1; predicted
- DRD4 (Dopamine receptor D4): listed by NicheNet v1; predicted
- FPR1 (N-formyl peptide receptor 1): listed by NicheNet v1; predicted
- FPR2 (N-formyl peptide receptor 2): listed by NicheNet v1; predicted
- GABBR1 (Gamma-aminobutyric acid type B receptor subunit 1): listed by NicheNet v1; predicted
- GABBR2 (Gamma-aminobutyric acid type B receptor subunit 2): listed by NicheNet v1; predicted
- GALR1 (Galanin receptor type 1): listed by NicheNet v1; predicted
- GALR2 (Galanin receptor type 2): listed by NicheNet v1; predicted
- GALR3 (Galanin receptor type 3): listed by NicheNet v1; predicted
- GPER1 (G protein-coupled estrogen receptor 1): listed by NicheNet v1; predicted
- GPR17 (Uracil nucleotide/cysteinyl leukotriene receptor): listed by NicheNet v1; predicted
- GPR18 (N-arachidonyl glycine receptor): listed by NicheNet v1; predicted
- GPR55 (G protein-coupled receptor 55): listed by NicheNet v1; predicted
- GRM2 (Metabotropic glutamate receptor 2): listed by NicheNet v1; predicted
- GRM3 (Metabotropic glutamate receptor 3): listed by NicheNet v1; predicted
- GRM4 (Metabotropic glutamate receptor 4): listed by NicheNet v1; predicted
- GRM6 (Metabotropic glutamate receptor 6): listed by NicheNet v1; predicted
- GRM8 (Metabotropic glutamate receptor 8): listed by NicheNet v1; predicted
- HCAR1 (Hydroxycarboxylic acid receptor 1): listed by NicheNet v1; predicted
- HCAR2 (Hydroxycarboxylic acid receptor 2): listed by NicheNet v1; predicted
- HCAR3 (Hydroxycarboxylic acid receptor 3): listed by NicheNet v1; predicted
- HRH3 (Histamine H3 receptor): listed by NicheNet v1; predicted
- HRH4 (Histamine H4 receptor): listed by NicheNet v1; predicted
- HTR1A (5-hydroxytryptamine receptor 1A): listed by NicheNet v1; predicted
- HTR1B (5-hydroxytryptamine receptor 1B): listed by NicheNet v1; predicted
- HTR1D (5-hydroxytryptamine receptor 1D): listed by NicheNet v1; predicted
- HTR1F (5-hydroxytryptamine receptor 1F): listed by NicheNet v1; predicted
- HTR5A (5-hydroxytryptamine receptor 5A): listed by NicheNet v1; predicted
- LPAR1 (Lysophosphatidic acid receptor 1): listed by NicheNet v1; predicted
- LPAR2 (Lysophosphatidic acid receptor 2): listed by NicheNet v1; predicted
- LPAR3 (Lysophosphatidic acid receptor 3): listed by NicheNet v1; predicted
- LPAR5 (Lysophosphatidic acid receptor 5): listed by NicheNet v1; predicted
- MCHR1 (Melanin-concentrating hormone receptor 1): listed by NicheNet v1; predicted
- MTNR1B (Melatonin receptor type 1B): listed by NicheNet v1; predicted
- NMUR1 (Neuromedin-U receptor 1): listed by NicheNet v1; predicted
- NMUR2 (Neuromedin-U receptor 2): listed by NicheNet v1; predicted
- NPBWR1 (Neuropeptides B/W receptor type 1): listed by NicheNet v1; predicted
- NPY1R (Neuropeptide Y receptor type 1): listed by NicheNet v1; predicted
- NPY2R (Neuropeptide Y receptor type 2): listed by NicheNet v1; predicted
- NPY4R (Neuropeptide Y receptor type 4): listed by NicheNet v1; predicted
- NPY5R (Neuropeptide Y receptor type 5): listed by NicheNet v1; predicted
- OPRD1 (Delta-type opioid receptor): listed by NicheNet v1; predicted
- OPRK1 (Kappa-type opioid receptor): listed by NicheNet v1; predicted
- OPRM1 (Mu-type opioid receptor): listed by NicheNet v1; predicted
- OXGR1 (2-oxoglutarate receptor 1): listed by NicheNet v1; predicted
- P2RY12 (P2Y purinoceptor 12): listed by NicheNet v1; predicted
- P2RY13 (P2Y purinoceptor 13): listed by NicheNet v1; predicted
- P2RY14 (P2Y purinoceptor 14): listed by NicheNet v1; predicted
- P2RY4 (P2Y purinoceptor 4): listed by NicheNet v1; predicted
- PTGDR2 (Prostaglandin D2 receptor 2): listed by NicheNet v1; predicted
- PTGER3 (Prostaglandin E2 receptor EP3 subtype): listed by NicheNet v1; predicted
- RXFP3 (Relaxin-3 receptor 1): listed by NicheNet v1; predicted
- RXFP4 (Relaxin-3 receptor 2): listed by NicheNet v1; predicted
- S1PR1 (Sphingosine 1-phosphate receptor 1): listed by NicheNet v1; predicted
- S1PR2 (Sphingosine 1-phosphate receptor 2): listed by NicheNet v1; predicted
- S1PR3 (Sphingosine 1-phosphate receptor 3): listed by NicheNet v1; predicted
- S1PR4 (Sphingosine 1-phosphate receptor 4): listed by NicheNet v1; predicted
- S1PR5 (Sphingosine 1-phosphate receptor 5): listed by NicheNet v1; predicted
- SSTR1 (Somatostatin receptor type 1): listed by NicheNet v1; predicted
- SSTR2 (Somatostatin receptor type 2): listed by NicheNet v1; predicted
- SSTR3 (Somatostatin receptor type 3): listed by NicheNet v1; predicted
- SSTR4 (Somatostatin receptor type 4): listed by NicheNet v1; predicted
- SSTR5 (Somatostatin receptor type 5): listed by NicheNet v1; predicted
- SUCNR1 (Succinate receptor 1): listed by NicheNet v1; predicted
- TAS2R1 (Taste receptor type 2 member 1): listed by NicheNet v1; predicted
- TAS2R10 (Taste receptor type 2 member 10): listed by NicheNet v1; predicted
- TAS2R13 (Taste receptor type 2 member 13): listed by NicheNet v1; predicted
- TAS2R14 (Taste receptor type 2 member 14): listed by NicheNet v1; predicted
- TAS2R16 (Taste receptor type 2 member 16): listed by NicheNet v1; predicted
- TAS2R3 (Taste receptor type 2 member 3): listed by NicheNet v1; predicted
- TAS2R31 (Taste receptor type 2 member 31): listed by NicheNet v1; predicted
- TAS2R38 (Taste receptor type 2 member 38): listed by NicheNet v1; predicted
- TAS2R39 (Taste receptor type 2 member 39): listed by NicheNet v1; predicted
- TAS2R4 (Taste receptor type 2 member 4): listed by NicheNet v1; predicted
- TAS2R40 (Taste receptor type 2 member 40): listed by NicheNet v1; predicted
- TAS2R41 (Taste receptor type 2 member 41): listed by NicheNet v1; predicted
- TAS2R46 (Taste receptor type 2 member 46): listed by NicheNet v1; predicted
- TAS2R60 (Taste receptor type 2 member 60): listed by NicheNet v1; predicted
- TAS2R7 (Taste receptor type 2 member 7): listed by NicheNet v1; predicted